DOCK10 (Homo sapiens): relations recorded in NCI Pathway Interaction Database
These relations were computed from reaction records, so a cited paper may support only one of the underlying steps.

DOCK10 changes the state of CDC42 [PMID 1429634, 1439791, 1956381, 7479768, 7721814, 7753201 and 121 more].